Reaction: Phosphate + N-Acetyl-D-mannosamine <-> H2O + N-Acetyl-D-mannosamine 6-phosphate (SABIO-RK)